Relations of Homo sapiens RAVER1 in Comparative Toxicogenomics Database, through Pathway Commons
Gene-to-gene relations here were derived automatically, often by joining two papers through a shared chemical. They need not mean that one gene acts on the other.

RAVER1 has its state changed by OGA.
RAVER1 is affected by Enterolactone [PMID 19167446]; FR900359 [PMID 37730182]; Resveratrol [PMID 23557933]; butanal [PMID 26079696]; cadmium atom [PMID 35301059]; cannabidiol [PMID 34122009]; coumestrol [PMID 19167446]; cyclosporin A [PMID 25562108]; diallyl trisulfide [PMID 34995734]; dicrotophos [PMID 28302478]; enzyme inhibitor [PMID 23301498]; ivermectin [PMID 32959892]; lead(0) [PMID 28903495]; ozone [PMID 35430440]; ribonucleotide; silicon dioxide [PMID 25895662, 34973136]; sodium arsenite [PMID 34032870]; titanium dioxide [PMID 29264374, 34973136]; valproic acid [PMID 29154799].